# UTP:1-phospho-alpha-D-glucuronate uridylyltransferase
KEGG reaction R01381

Equation:
UTP + D-Glucuronate 1-phosphate <=> Diphosphate + UDP-glucuronate

Compounds:
* Diphosphate (C00013, H4P2O7)
* UTP (C00075, C9H15N2O15P3)
* UDP-glucuronate (C00167, C15H22N2O18P2)
* D-Glucuronate 1-phosphate (C05385, C6H11O10P)

Substrate-product pairs:
* UDP-glucuronate / D-Glucuronate 1-phosphate (RC00002)

Pathways:
* Pentose and glucuronate interconversions (map00040)
* Ascorbate and aldarate metabolism (map00053)
* Amino sugar and nucleotide sugar metabolism (map00520)
* Metabolic pathways (map01100)
* Microbial metabolism in diverse environments (map01120)
* Biosynthesis of nucleotide sugars (map01250)

Modules:
* UDP-GlcA biosynthesis, myo-inositol => GlcA => UDP-GlcA (M00994)

Enzymes:
* glucuronate-1-phosphate uridylyltransferase (EC 2.7.7.44)
* UTP-monosaccharide-1-phosphate uridylyltransferase (EC 2.7.7.64)

Orthologs:
* UDP-sugar pyrophosphorylase (USP, K12447): Arabidopsis USP

Cross-references:
* RHEA: 16328
